MNXR182000: hexokinase

Reaction: alpha-D-glucose (MNXM1105027) + H(+) (MNXM1) + ATP (MNXM3) = ADP (MNXM40333) + D-Allose 6-phosphate (MNXM729665)
Mass and charge balanced.
Compounds:
- alpha-D-glucose (MNXM1105027; chebi:17925), C6H12O6, charge 0, SMILES OC[C@H]1O[C@H](O)[C@H](O)[C@@H](O)[C@@H]1O
- H(+) (MNXM1; mnx:PROTON), H, charge 1, SMILES [H+]
- ATP (MNXM3; chebi:30616), C10H12N5O13P3, charge -4, SMILES NC1=NC=NC2=C1N=CN2[C@@H]1O[C@H](COP(=O)([O-])OP(=O)([O-])OP(=O)([O-])[O-])[C@@H](O)[C@H]1O
- ADP (MNXM40333; chebi:456216), C10H12N5O10P2, charge -3, SMILES NC1=NC=NC2=C1N=CN2[C@@H]1O[C@H](COP(=O)([O-])OP(=O)([O-])[O-])[C@@H](O)[C@H]1O
- D-Allose 6-phosphate (MNXM729665; keggC:C02962), C6H13O9P, charge 0, SMILES O=P(O)(O)OC[C@H]1OC(O)[C@H](O)[C@H](O)[C@@H]1O
EC numbers: 2.7.1.1 (hexokinase)

The same reaction in each source database:
- ModelSEED rxn36735 (hexokinase; ATP-dependent hexokinase; ATP:D-hexose 6-phosphotransferase; HEXOKINASE-RXN.c.metaexp.ALPHA-GLC-6-P_ALPHA-GLUCOSE; glucose ATP phosphotransferase; hexokinase (phosphorylating); hexokinase D; hexokinase type IV; hexokinase type IV glucokinase): ATP + alpha-D-Glucose = ADP + H+ + D-Hexose 6-phosphate
- ModelSEED rxn36742 (hexokinase; ATP-dependent hexokinase; ATP:D-hexose 6-phosphotransferase; HEXOKINASE-RXN.d.metaexp.ALPHA-GLC-6-P_ALPHA-GLUCOSE; glucose ATP phosphotransferase; hexokinase (phosphorylating); hexokinase D; hexokinase type IV; hexokinase type IV glucokinase): ATP + alpha-D-Glucose = ADP + H+ + D-Hexose 6-phosphate
- ModelSEED rxn38145 (HEXOKINASE-RXN.n.maizeexp.ALPHA-GLC-6-P_ALPHA-GLUCOSE; ATP-dependent hexokinase; ATP:D-hexose 6-phosphotransferase; glucose ATP phosphotransferase; hexokinase; hexokinase (phosphorylating); hexokinase D; hexokinase type IV; hexokinase type IV glucokinase): ATP + alpha-D-Glucose = ADP + H+ + D-Hexose 6-phosphate
